One subsystem of Bordbar2011_TissueSpecific-Myocyte_MetablicNetwork (BioModels MODEL1111070002), a genome-scale metabolic model of Homo sapiens: 1 reaction and 5 genes.

1. adenylate kinase, mitochondrial, EC 2.7.4.3
   AMP + ATP ⇌ 2 ADP  (mitochondrion)
   Genes: NM_001005353.1 or NM_001625.2 or NM_013410.2 or NM_203464.1 or NM_013411.3

Subsystem: Energy Metabolism